paci_hyttinen_aaltosetala_severi_ventricularVersion (CellML model, repository Chaste/cellml)

Publication: PMID 23722932

Component Membrane
  values: Vm = -0.074334 volt
  d(Vm)/dtime = -(i_K1 + i_to + i_Kr + i_Ks + i_CaL + i_NaK + i_Na + i_NaCa + i_PCa + i_f + i_b_Na + i_b_Ca - i_stim)
Component stim_mode
  values: stim_flag = 1, i_stim_Start = 0 second, i_stim_End = 800 second, i_stim_Amplitude = 5.57183 A per F, i_stim_Period = 1 second, i_stim_PulseDuration = 0.005 second
  i_stim = {stim_flag * i_stim_Amplitude / Cm if time >= i_stim_Start and time <= i_stim_End and time - i_stim_Start - floor((time - i_stim_Start) / i_stim_Period) * i_stim_Period <= i_stim_PulseDuration; otherwise 0}
Component current_blockers
  values: TTX_3uM = 0, TTX_10uM = 0, TTX_30uM = 0, E4031_30nM = 0, E4031_100nM = 0, nifed_3nM = 0, nifed_10nM = 0, nifed_30nM = 0, nifed_100nM = 0, Chromanol_iKs30 = 0, Chromanol_iKs50 = 0, Chromanol_iKs70 = 0, Chromanol_iKs90 = 0
Component electric_potentials
  values: PkNa = 0.03
  E_Na = R * T / F * ln(Nao / Nai)
  E_K = R * T / F * ln(Ko / Ki)
  E_Ks = R * T / F * ln((Ko + PkNa * Nao) / (Ki + PkNa * Nai))
  E_Ca = 0.5 * R * T / F * ln(Cao / Cai)
Component i_Na
  values: g_Na = 3671.23 S per F
  TTX_coeff = {0.18 if TTX_3uM = 1; 0.06 if TTX_10uM = 1; 0.02 if TTX_30uM = 1; otherwise 1}
  i_Na = TTX_coeff * g_Na * m^3 * h * j * (Vm - E_Na)
Component i_Na_m_gate
  values: m = 0.102953
  m_inf = 1 / (1 + exp(((-Vm) * 1000 - 34.1) / 5.9))^(1 / 3)
  alpha_m = 1 / (1 + exp(((-Vm) * 1000 - 60) / 5))
  beta_m = 0.1 / (1 + exp((Vm * 1000 + 35) / 5)) + 0.1 / (1 + exp((Vm * 1000 - 50) / 200))
  tau_m = 1 * alpha_m * beta_m / 1000
  d(m)/dtime = (m_inf - m) / tau_m
Component i_Na_h_gate
  values: h = 0.786927
  h_inf = 1 / sqrt(1 + exp((Vm * 1000 + 72.1) / 5.7))
  alpha_h = {0.057 * exp((-(Vm * 1000 + 80)) / 6.8) if Vm < -0.04; otherwise 0}
  beta_h = {2.7 * exp(0.079 * Vm * 1000) + 3.1 * 10^5 * exp(0.3485 * Vm * 1000) if Vm < -0.04; otherwise 0.77 / (0.13 * (1 + exp((Vm * 1000 + 10.66) / (-11.1))))}
  tau_h = {1.5 / ((alpha_h + beta_h) * 1000) if Vm < -0.04; otherwise 2.542 / 1000}
  d(h)/dtime = (h_inf - h) / tau_h
Component i_Na_j_gate
  values: j = 0.253943
  j_inf = 1 / sqrt(1 + exp((Vm * 1000 + 72.1) / 5.7))
  alpha_j = {((-25428) * exp(0.2444 * Vm * 1000) - 6.948 * 10^(-6) * exp((-0.04391) * Vm * 1000)) * (Vm * 1000 + 37.78) / (1 + exp(0.311 * (Vm * 1000 + 79.23))) if Vm < -0.04; otherwise 0}
  beta_j = {0.02424 * exp((-0.01052) * Vm * 1000) / (1 + exp((-0.1378) * (Vm * 1000 + 40.14))) if Vm < -0.04; otherwise 0.6 * exp(0.057 * Vm * 1000) / (1 + exp((-0.1) * (Vm * 1000 + 32)))}
  tau_j = 7 / ((alpha_j + beta_j) * 1000)
  d(j)/dtime = (j_inf - j) / tau_j
Component i_CaL
  values: g_CaL = 8.6357e-05 metre cube per F per s
  nifed_coeff = {0.93 if nifed_3nM = 1; 0.79 if nifed_10nM = 1; 0.56 if nifed_30nM = 1; 0.28 if nifed_100nM = 1; otherwise 1}
  i_CaL = g_CaL * 4 * Vm * F^2 / (R * T) * (Cai * exp(2 * Vm * F / (R * T)) - 0.341 * Cao) / (exp(2 * Vm * F / (R * T)) - 1) * d * f1 * f2 * fCa
Component i_CaL_d_gate
  values: d = 8.96088e-05
  d_infinity = 1 / (1 + exp((-(Vm * 1000 + 9.1)) / 7))
  alpha_d = 0.25 + 1.4 / (1 + exp(((-Vm) * 1000 - 35) / 13))
  beta_d = 1.4 / (1 + exp((Vm * 1000 + 5) / 5))
  gamma_d = 1 / (1 + exp(((-Vm) * 1000 + 50) / 20))
  tau_d = (alpha_d * beta_d + gamma_d) * 1 / 1000
  d(d)/dtime = (d_infinity - d) / tau_d
Component i_CaL_f1_gate
  values: f1 = 0.970412
  f1_inf = 1 / (1 + exp((Vm * 1000 + 26) / 3))
  tau_f1 = (20 + 1102.5 * exp(-((Vm * 1000 + 27)^2 / 15)^2) + 200 / (1 + exp((13 - Vm * 1000) / 10)) + 180 / (1 + exp((30 + Vm * 1000) / 10))) * constf1 / 1000
  constf1 = {1 + 1433 * (Cai - 50 * 1e-06) if f1_inf - f1 > 0; otherwise 1}
  d(f1)/dtime = (f1_inf - f1) / tau_f1
Component i_CaL_f2_gate
  values: f2 = 0.999966
  f2_inf = 0.33 + 0.67 / (1 + exp((Vm * 1000 + 35) / 4))
  constf2 = 1
  tau_f2 = (600 * exp((-(Vm * 1000 + 25)^2) / 170) + 31 / (1 + exp((25 - Vm * 1000) / 10)) + 16 / (1 + exp((30 + Vm * 1000) / 10))) * constf2 / 1000
  d(f2)/dtime = (f2_inf - f2) / tau_f2
Component i_CaL_fCa_gate
  values: fCa = 0.998925, tau_fCa = 0.002 second
  alpha_fCa = 1 / (1 + (Cai / 0.0006)^8)
  beta_fCa = 0.1 / (1 + exp((Cai - 0.0009) / 0.0001))
  gamma_fCa = 0.3 / (1 + exp((Cai - 0.00075) / 0.0008))
  fCa_inf = (alpha_fCa + beta_fCa + gamma_fCa) / 1.3156
  constfCa = {0 if Vm > -0.06 and fCa_inf > fCa; otherwise 1}
  d(fCa)/dtime = constfCa * (fCa_inf - fCa) / tau_fCa
Component i_Kr
  values: g_Kr = 29.8667 S per F
  E4031_coeff = {0.77 if E4031_30nM = 1; 0.5 if E4031_100nM = 1; otherwise 1}
  g_Kr_total = g_Kr * sqrt(Ko / 5.4)
  i_Kr = E4031_coeff * g_Kr_total * (Vm - E_K) * Xr1 * Xr2
Component i_Kr_Xr1_gate
  values: Xr1 = 0.00778547, L0 = 0.025, Q = 2.3
  V_half = 1000 * ((-R) * T / (F * Q) * ln((1 + Cao / 2.6)^4 / (L0 * (1 + Cao / 0.58)^4)) - 0.019)
  Xr1_inf = 1 / (1 + exp((V_half - Vm * 1000) / 4.9))
  alpha_Xr1 = 450 / (1 + exp((-45 - Vm * 1000) / 10))
  beta_Xr1 = 6 / (1 + exp((30 + Vm * 1000) / 11.5))
  tau_Xr1 = 1 * alpha_Xr1 * beta_Xr1 / 1000
  d(Xr1)/dtime = (Xr1_inf - Xr1) / tau_Xr1
Component i_Kr_Xr2_gate
  values: Xr2 = 0.432163
  Xr2_infinity = 1 / (1 + exp((Vm * 1000 + 88) / 50))
  alpha_Xr2 = 3 / (1 + exp((-60 - Vm * 1000) / 20))
  beta_Xr2 = 1.12 / (1 + exp((-60 + Vm * 1000) / 20))
  tau_Xr2 = 1 * alpha_Xr2 * beta_Xr2 / 1000
  d(Xr2)/dtime = (Xr2_infinity - Xr2) / tau_Xr2
Component i_Ks
  values: g_Ks = 2.041 S per F
  Chromanol_coeff = {0.7 if Chromanol_iKs30 = 1; 0.5 if Chromanol_iKs50 = 1; 0.3 if Chromanol_iKs70 = 1; 0.1 if Chromanol_iKs90 = 1; otherwise 1}
  g_Ks_total = g_Ks * (1 + 0.6 / (1 + (3.8 * 1e-05 / Cai)^1.4))
  i_Ks = Chromanol_coeff * g_Ks_total * (Vm - E_Ks) * Xs^2
Component i_Ks_Xs_gate
  values: Xs = 0.0322945
  Xs_infinity = 1 / (1 + exp(((-Vm) * 1000 - 20) / 16))
  alpha_Xs = 1100 / sqrt(1 + exp((-10 - Vm * 1000) / 6))
  beta_Xs = 1 / (1 + exp((-60 + Vm * 1000) / 20))
  tau_Xs = 1 * alpha_Xs * beta_Xs / 1000
  d(Xs)/dtime = (Xs_infinity - Xs) / tau_Xs
Component i_K1
  values: g_K1 = 28.1492 S per F
  alpha_K1 = 3.91 / (1 + exp(0.5942 * (Vm * 1000 - E_K * 1000 - 200)))
  beta_K1 = ((-1.509) * exp(0.0002 * (Vm * 1000 - E_K * 1000 + 100)) + exp(0.5886 * (Vm * 1000 - E_K * 1000 - 10))) / (1 + exp(0.4547 * (Vm * 1000 - E_K * 1000)))
  XK1_inf = alpha_K1 / (alpha_K1 + beta_K1)
  g_K1_total = g_K1 * sqrt(Ko / 5.4)
  i_K1 = g_K1_total * XK1_inf * (Vm - E_K)
Component i_f
  values: g_f = 30.1031 S per F, E_f = -0.017 volt
  i_f = g_f * Xf * (Vm - E_f)
Component i_f_Xf_gate
  values: Xf = 0.100615
  Xf_infinity = 1 / (1 + exp((Vm * 1000 + 77.85) / 5))
  tau_Xf = 1900 / (1 + exp((Vm * 1000 + 15) / 10)) / 1000
  d(Xf)/dtime = (Xf_infinity - Xf) / tau_Xf
Component i_b_Na
  values: g_b_Na = 0.9 S per F
  i_b_Na = g_b_Na * (Vm - E_Na)
Component i_b_Ca
  values: g_b_Ca = 0.69264 S per F
  i_b_Ca = g_b_Ca * (Vm - E_Ca)
Component i_NaK
  values: Km_K = 1 millimolar, Km_Na = 40 millimolar, PNaK = 1.84142 A per F
  i_NaK = PNaK * Ko / (Ko + Km_K) * Nai / (Nai + Km_Na) / (1 + 0.1245 * exp((-0.1) * Vm * F / (R * T)) + 0.0353 * exp((-Vm) * F / (R * T)))
Component i_NaCa
  values: kNaCa = 4900 A per F, alpha = 2.85714, gamma = 0.35, Ksat = 0.1, KmCa = 1.38 millimolar, KmNai = 87.5 millimolar
  i_NaCa = kNaCa * (exp(gamma * Vm * F / (R * T)) * Nai^3 * Cao - exp((gamma - 1) * Vm * F / (R * T)) * Nao^3 * Cai * alpha) / ((KmNai^3 + Nao^3) * (KmCa + Cao) * (1 + Ksat * exp((gamma - 1) * Vm * F / (R * T))))
Component i_PCa
  values: g_PCa = 0.4125 A per F, KPCa = 0.0005 millimolar
  i_PCa = g_PCa * Cai / (Cai + KPCa)
Component i_to
  values: g_to = 29.9038 S per F
  i_to = g_to * (Vm - E_K) * q * r
Component i_to_q_gate
  values: q = 0.839296
  q_inf = 1 / (1 + exp((Vm * 1000 + 53) / 13))
  tau_q = (6.06 + 39.102 / (0.57 * exp((-0.08) * (Vm * 1000 + 44)) + 0.065 * exp(0.1 * (Vm * 1000 + 45.93)))) / 1000
  d(q)/dtime = (q_inf - q) / tau_q
Component i_to_r_gate
  values: r = 0.0057329
  r_inf = 1 / (1 + exp((-(Vm * 1000 - 22.3)) / 18.75))
  tau_r = (2.75352 + 14.4052 / (1.037 * exp(0.09 * (Vm * 1000 + 30.61)) + 0.369 * exp((-0.12) * (Vm * 1000 + 23.84)))) / 1000
  d(r)/dtime = (r_inf - r) / tau_r
Component model_parameters
  values: Cao = 1.8 millimolar, Nao = 151 millimolar, Ki = 150 millimolar, Ko = 5.4 millimolar, Cm = 9.87109e-11 farad, Vc = 8800 micrometre cube, V_SR = 583.73 micrometre cube, R = 8.31447 joule per mole kelvin, T = 310 kelvin, F = 96485.3 coulomb per mole
Component sodium_dynamics
  values: Nai = 10.9248 millimolar
  d(Nai)/dtime = (-Cm) * (i_Na + i_b_Na + 3 * i_NaK + 3 * i_NaCa) / (F * Vc * 1e-18)
Component calcium_dynamics
  values: Cai = 1.80774e-05 millimolar, Ca_SR = 0.273423 millimolar, a_rel = 16.464 millimolar per second, b_rel = 0.25 millimolar, c_rel = 8.232 millimolar per second, g = 1, tau_g = 0.002 second, Kup = 0.00025 millimolar, Buf_C = 0.25 millimolar, Buf_SR = 10 millimolar, Kbuf_C = 0.001 millimolar, Kbuf_SR = 0.3 millimolar, VmaxUp = 0.56064 millimolar per second, V_leak = 0.00044444 per second
  i_rel = (c_rel + a_rel * Ca_SR^2 / (b_rel^2 + Ca_SR^2)) * d * g * 0.0411
  i_up = VmaxUp / (1 + Kup^2 / Cai^2)
  i_leak = (Ca_SR - Cai) * V_leak
  g_inf = {1 / (1 + (Cai / 0.00035)^6) if Cai <= 0.00035; otherwise 1 / (1 + (Cai / 0.00035)^16)}
  const2 = {0 if g_inf > g and Vm > -0.06; otherwise 1}
  d(g)/dtime = const2 * (g_inf - g) / tau_g
  Cai_bufc = 1 / (1 + Buf_C * Kbuf_C / (Cai + Kbuf_C)^2)
  Ca_SR_bufSR = 1 / (1 + Buf_SR * Kbuf_SR / (Ca_SR + Kbuf_SR)^2)
  d(Cai)/dtime = Cai_bufc * (i_leak - i_up + i_rel - (i_CaL + i_b_Ca + i_PCa - 2 * i_NaCa) * Cm / (2 * Vc * F * 1e-18))
  d(Ca_SR)/dtime = Ca_SR_bufSR * Vc / V_SR * (i_up - (i_rel + i_leak))